a-fucose-sulfate (cpd28365) in ModelSEED biochemistry

Synonyms: a fucose sulfate

MetaCyc a-fucose-sulfate

Formed in:
- H2O + Fucoidans <=> Fucoses + Oligosaccharides + a-fucose-sulfate (rxn17964, EC 3.2.1.44)
- H2O + Fucoidans <=> Fucoses + a-fucose-sulfate (rxn43790, EC 3.2.1.44)